Equation: 6-thioguanine + S-adenosyl-L-methionine = 6-methylthioguanine + S-adenosyl-L-homocysteine + H(+)
Left side:
- 6-thioguanine [tioguanine]: CHEBI:9555; formula C5H5N5S, charge 0; SMILES Nc1nc2[nH]cnc2c(=S)[nH]1
- S-adenosyl-L-methionine [S-adenosyl-L-methionine zwitterion]: CHEBI:59789; formula C15H23N6O5S, charge 1; SMILES C[S+](CC[C@H]([NH3+])C(=O)[O-])C[C@H]1O[C@@H](n2cnc3c(N)ncnc32)[C@H](O)[C@@H]1O
Right side:
- 6-methylthioguanine: CHEBI:140528; formula C6H7N5S, charge 0; SMILES CSc1nc(N)nc2[nH]cnc12
- S-adenosyl-L-homocysteine [S-adenosyl-L-homocysteine zwitterion]: CHEBI:57856; formula C14H20N6O5S, charge 0; SMILES Nc1ncnc2c1ncn2[C@@H]1O[C@H](CSCC[C@H]([NH3+])C(=O)[O-])[C@@H](O)[C@H]1O
- H(+) [hydron]: CHEBI:15378; formula H, charge 1; SMILES [H+]
Reaction SMILES (left to right): NC1=NC2=C(N=CN2)C(=S)N1.C[S+](CC[C@H]([NH3+])C(=O)[O-])C[C@H]1O[C@@H](N2C=NC3=C2N=CN=C3N)[C@H](O)[C@@H]1O>>CSC1=NC(N)=NC2=C1N=CN2.NC1=NC=NC2=C1N=CN2[C@@H]1O[C@H](CSCC[C@H]([NH3+])C(=O)[O-])[C@@H](O)[C@H]1O.[H+]
Status: approved, chemically balanced.

Enzymes curated in Swiss-Prot (1 proteins, 1 organisms):
- Homo sapiens (Human): TPMT (P51580; experimental; PMID:657528)

Literature: PMID:657528

Enzyme classification: EC 2.1.1.67, thiopurine S-methyltransferase
Rhea entry RHEA:56580.
